Reaction: 1,2-Diacyl-sn-glycerol(20:5(5Z,8Z,11Z,14Z,17Z)/16:2(9Z,12Z)) (MNXM1091565) + Digalactosyl-diacylglycerol(n-C16 1) (MNXM147087) = 1,2-Diacyl-3-O-galactosyl-sn-glycerol(20:5(5Z,8Z,11Z,14Z,17Z)/16:2(9Z,12Z)) (MNXM1093379) + 1,2-Diacyl-3-beta-D-galactosyl-sn-glycerol (n-C16 1) (MNXM146469)
Not balanced or not checked.
Compounds:
- 1,2-Diacyl-sn-glycerol(20:5(5Z,8Z,11Z,14Z,17Z)/16:2(9Z,12Z)) (MNXM1091565; biggM:12dgr205n3162n4)
- Digalactosyl-diacylglycerol(n-C16 1) (MNXM147087; biggM:dgdg161)
- 1,2-Diacyl-3-O-galactosyl-sn-glycerol(20:5(5Z,8Z,11Z,14Z,17Z)/16:2(9Z,12Z)) (MNXM1093379; biggM:mgdg205n3162n4)
- 1,2-Diacyl-3-beta-D-galactosyl-sn-glycerol (n-C16 1) (MNXM146469; biggM:mgdg161)

The same reaction in each source database:
- BiGG: Digalactosyl-diacylglycerol(n-C16 1) + 1,2-Diacyl-sn-glycerol(20:5(5Z,8Z,11Z,14Z,17Z)/16:2(9Z,12Z)) = 1,2-Diacyl-3-beta-D-galactosyl-sn-glycerol (n-C16 1) + 1,2-Diacyl-3-O-galactosyl-sn-glycerol(20:5(5Z,8Z,11Z,14Z,17Z)/16:2(9Z,12Z))

Names: Galactolipid galactosyltransferase(16:1(9Z)/16:1(9Z))

Source identifiers: BiGG GGGT_HDE_HDE_12_h
MetaNetX MNXR157644
